Data on one enzyme class from the literature (BRENDA) (part 1 of 2)

Reaction and mechanism:
- Endopeptidase for which the P1 residue is preferably hydrophobic (substrate binding pocket structure and reaction mechanism, the enzyme prefers the cleavage site sequence VSQNY*PIVQ with Glu being preferred at the P2' site); Human immunodeficiency virus 2 [Dunn 2004]

Natural substrates and products:
- enzyme undergoes autoproteolysis at pH 3 at the G35/I36 site; Human immunodeficiency virus 2 [Louis 2009]
- GAG precursor protein of HIV-2 + H2O -> ?; Human immunodeficiency virus 2 [Wu 1990, Gustchina 1991, Toezser 1991, Rose 1993, Chen 1994, Griffiths 1994, Fan 1995, Tong 1995, Bagossi 1998, Lescar 1999, Davis 2000, Davis 2002]
- GAG precursor protein of HIV-2 + H2O -> ? (protease is responsible for processing of the gag structural polyprotein and the release of virally encoded enzymes like protease, reverse transcriptase and integrase from the gag-pol fusion protein); Human immunodeficiency virus 2 [Tong 1993]

Substrates and products:
- PR2 recognizes various non-homologous substrates (Gag and Pol polyproteins) at several cleavage sites and protease inhibitors; Human immunodeficiency virus 2 [Triki 2018c]
- amino acid preferences for the critical P2' substrate binding subsite in type 1 cleavage sites, molecular modeling and phylogenetic comparison, overview; Human immunodeficiency virus 2 [Bagossi 2005]
- catalyzes hydrolysis of Phe-Pro, Tyr-Pro and other peptide bonds in the gag and gag-pol polyproteins; Human immunodeficiency virus 2 [Tong 1995]
- cleavage sites identified by amino-terminal sequence analysis are F3-S4, Y14-I15, G35-I36, G52-F53, M76-T77, L90-T91; Human immunodeficiency virus 2 [Rose 1993]
- oligopeptide III VLAEAM.SQVTN, oligopeptide V TERQAN.FLGKI, oligopeptide VII ESFRSG.VETTT and oligopeptide XVI DRQAG.FLGLG are not hydrolyzed, oligopeptide IX VSFNF PQITL and oligopeptide XXI IRQVL FLEKI Km less than 0.01 mM; Human immunodeficiency virus 2 [Toezser 1991]
- the enzyme prefers the cleavage site sequence VSQNY*PIVQ with Glu being preferred at the P2' site; Human immunodeficiency virus 2 [Dunn 2004]
- Ac-Tyr-Arg-Ala-Arg-Val-Phe Nph-Val-Arg-Ala-Ala-Lys + H2O -> Ac-Tyr-Arg-Ala-Arg-Val-Phe + Nph-Va-Arg-Ala-Ala-Lys (chromogenic substrate); Human immunodeficiency virus 2 [Griffiths 1994]
- AETFYVDGAA + H2O -> AETF + YVDGAA; Human immunodeficiency virus 2 [Toezser 1991]
- CTLNF + PISP + H2O -> CTLNF + PISP (oligopeptide representing cleavage sites in HIV-1 Gag and Gag-Pol polyproteins, location of cleavage in PR/RT); Human immunodeficiency virus 2 [Toezser 1991]
- CTLNFPISP + H2O -> CTLNF + PISP; Human immunodeficiency virus 2 [Toezser 1991]
- DKELYPLTSL + H2O -> DKELY + PLTSL (oligopeptide representing cleavage sites in HIV-1 Gag and Gag-Pol polyproteins, location of cleavage in p6); Human immunodeficiency virus 2 [Toezser 1991]
- EKGGNYPVQHV + H2O -> EKGGNY + PVQHV (oligopeptide representing cleavage sites in HIV-1 Gag and Gag-Pol polyproteins, location of cleavage in MA/CA); Human immunodeficiency virus 2 [Toezser 1991]
- GAG precursor protein F16 of HIV-1 + H2O -> ? (chemically synthesized aspartyl protease enzyme catalyzes specific processing of the recombinant 43-kDa protein); Human immunodeficiency virus 2 [Wu 1990, Toezser 1991]
- HIV-1 Gag-Pol poylprotein + H2O -> ? (site-specific proteolytic cleavage, protein precursors and peptides derived thereof); Human immunodeficiency virus 2 [Dunn 2004]
- HIV-2 Gag-Pol poylprotein + H2O -> ? (site-specific proteolytic cleavage, protein precursors and peptides derived thereof); Human immunodeficiency virus 2 [Dunn 2004]
- IPFAAAQQRK + H2O -> IPFAA + AQQRK (oligopeptide representing cleavage sites in HIV-1 Gag and Gag-Pol polyproteins, location of cleavage in X/NC); Human immunodeficiency virus 2 [Toezser 1991]
- IPFAAAQQRK + H2O -> IPFAA + AQQRK (peptide represents the HIV-2 cleavage site p2/NC); Human immunodeficiency virus 2 [Tie 2012]
- IRKILFLDG + H2O -> IRKIL + FLDG (oligopeptide representing cleavage sites in HIV-1 Gag and Gag-Pol polyproteins, location of cleavage in RT/IN); Human immunodeficiency virus 2 [Toezser 1991]
- KARLMAEALK + H2O -> KARLM + AEALK (oligopeptide representing cleavage sites in HIV-1 Gag and Gag-Pol polyproteins, location of cleavage in MA/CA); Human immunodeficiency virus 2 [Toezser 1991]
- KARLMAEALK + H2O -> KARLM + AEALK (peptide represents the HIV-2 cleavage site CA/p2); Human immunodeficiency virus 2 [Tie 2012]
- KARVLAEAMS + H2O -> KARVL + AEAMS (oligopeptide representing cleavage sites in HIV-1 Gag and Gag-Pol polyproteins, location of cleavage CA/X); Human immunodeficiency virus 2 [Toezser 1991]
- KPRNFPVAQV + H2O -> KPRNF + PVAQV (oligopeptide representing cleavage sites in HIV-1 Gag and Gag-Pol polyproteins, location of cleavage in NC/p6); Human immunodeficiency virus 2 [Toezser 1991]
- Lys-Ala-Arg-Ile-Nle-Nph-Glu-Ala-Nle-NH2 + H2O -> Lys-Ala-Arg-Ile-Nle + Nph-Glu-Ala-Nle-NH2 (chromogenic substrate); Human immunodeficiency virus 2 [Griffiths 1994]
- Lys-Ala-Arg-Val-Nle-(4-nitrophenylalanine)-Glu-Ala-Nle + H2O -> ?; Human immunodeficiency virus 2 [Louis 2009]
- Lys-Ala-Arg-Val-Nle-Nph-Glu-Ala-Nle-NH2 + H2O -> Lys-Ala-Arg-Val-Nle + Nph-Glu-Ala-Nle-NH2 (the enzyme is highly active with peptide substrates containing variations of this cleavage sequence); Human immunodeficiency virus 2 [Dunn 2004]
- Lys-Ala-Arg-Val-Nle-p-nitrophenylalanine-Glu-Ala-Nle-NH2 + H2O -> ?; Human immunodeficiency virus 2 [Brower 2008]
- MSLNLPVAKV + H2O -> MSLNL + PVAKV (oligopeptide representing cleavage sites in HIV-1 Gag and Gag-Pol polyproteins, location of cleavage in TF/PR); Human immunodeficiency virus 2 [Toezser 1991]
- myristylated p53-Gag precursor + H2O -> ?; Human immunodeficiency virus 2 [Dunn 2004]
- NH2-ATLNFPSPW-COOH + H2O -> ?; Human immunodeficiency virus 2 [Rose 1993]
- p24-Gag protein + H2O -> ?; Human immunodeficiency virus 2 [Dunn 2004]
- poly(A)-binding protein 1 + H2O -> ? (it is shown that HIV-1 and HIV-2 protease cleaves poly(A)-binding protein 1 directly at positions 237 and 477, separating the two first RNA-recognition motifs from the C-terminal domain of poly(A)-binding protein and additional cleavage site at position 410 is detected for HIV2-protease); Human immunodeficiency virus 2 [Alvarez 2006]
- RGLAAPQFSL + H2O -> RGLAA + PQFSL (oligopeptide representing cleavage sites in HIV-1 Gag and Gag-Pol polyproteins, location of cleavage in TF/PR); Human immunodeficiency virus 2 [Toezser 1991]
- RPQNFLQSRP + H2O -> ? (oligopeptide representing cleavage sites in HIV-1 Gag and Gag-Pol polyproteins, location of cleavage NC/p6); Human immunodeficiency virus 2 [Toezser 1991]
- TATIMMQRGN + H2O -> TATIM + MQRGN (oligopeptide representing cleavage sites in HIV-1 Gag and Gag-Pol polyproteins, location of cleavage X/NC); Human immunodeficiency virus 2 [Toezser 1991]
- Val-Ser-Gln-Ala-Tyr-Pro-Ile-Val-Gln + H2O -> Val-Ser-Gln-Ala-Tyr + Pro-Ile-Val-Gln; Human immunodeficiency virus 2 [Bagossi 2005]
- Val-Ser-Gln-Asn-Tyr-Pro-Ile-Val-Gln + H2O -> Val-Ser-Gln-Asn-Tyr + Pro-Ile-Val-Gln; Human immunodeficiency virus 2 [Bagossi 2005]
- Val-Ser-Gln-Cys-Tyr-Pro-Ile-Val-Gln + H2O -> Val-Ser-Gln-Cys-Tyr + Pro-Ile-Val-Gln; Human immunodeficiency virus 2 [Bagossi 2005]
- Val-Ser-Gln-Gly-Tyr-Pro-Ile-Val-Gln + H2O -> Val-Ser-Gln-Gly-Tyr + Pro-Ile-Val-Gln; Human immunodeficiency virus 2 [Bagossi 2005]
- Val-Ser-Gln-Ile-Tyr-Pro-Ile-Val-Gln + H2O -> Val-Ser-Gln-Ile-Tyr + Pro-Ile-Val-Gln; Human immunodeficiency virus 2 [Bagossi 2005]
- Val-Ser-Gln-Leu-Tyr-Pro-Ile-Val-Gln + H2O -> Val-Ser-Gln-Leu-Tyr + Pro-Ile-Val-Gln; Human immunodeficiency virus 2 [Bagossi 2005]
- Val-Ser-Gln-Phe-Tyr-Pro-Ile-Val-Gln + H2O -> Val-Ser-Gln-Phe-Tyr + Pro-Ile-Val-Gln; Human immunodeficiency virus 2 [Bagossi 2005]
- Val-Ser-Gln-Thr-Tyr-Pro-Ile-Val-Gln + H2O -> Val-Ser-Gln-Thr-Tyr + Pro-Ile-Val-Gln; Human immunodeficiency virus 2 [Bagossi 2005]
- Val-Ser-Gln-Val-Tyr-Pro-Ile-Val-Gln + H2O -> Val-Ser-Gln-Val-Tyr + Pro-Ile-Val-Gln; Human immunodeficiency virus 2 [Bagossi 2005]
- VLQNYPIVQ + H2O -> VLQNY + PIVQ (oligopeptide substrate); Human immunodeficiency virus 2 [Bagossi 1998]
- VLQNYPIVQ + H2O -> VLQNY + PIVQ (peptide represents a variation of HIV-1 MA/CA cleavage site); Human immunodeficiency virus 2 [Tie 2012]
- VSQLYPIVQ + H2O -> VSQLY + PIVQ (oligopeptide substrate); Human immunodeficiency virus 2 [Bagossi 1998]
- VSQLYPIVQ + H2O -> VSQLY + PIVQ (peptide represents a variation of HIV-1 MA/CA cleavage site); Human immunodeficiency virus 2 [Tie 2012]
- VSQNYPIVQ + H2O -> ? (oligopeptide representing cleavage sites in HIV-1 Gag and Gag-Pol polyproteins, location of cleavage MA/CA); Human immunodeficiency virus 2 [Toezser 1991]
- VSQNYPIVQ + H2O -> VSQNY + PIVQ (oligopeptide substrate); Human immunodeficiency virus 2 [Bagossi 1998]
- VSQNYPLVQ + H2O -> VSQNY + PLVQ (oligopeptide substrate); Human immunodeficiency virus 2 [Bagossi 1998]
- VSQVYPIVQ + H2O -> VSQVY + PIVQ (peptide represents a variation of HIV-1 MA/CA cleavage site); Human immunodeficiency virus 2 [Tie 2012]
- VVQNYPIVQ + H2O -> VVQNY + PIVQ (peptide represents a variation of HIV-1 MA/CA cleavage site); Human immunodeficiency virus 2 [Tie 2012]
- YVSQNFPIVQNR + H2O -> YVSQNF + PIVQNR (synthetic peptide substrate based on the Ma/Ca cleavage site of HIV-1 Gag); Human immunodeficiency virus 2 [Dunn 2004]

Activators (+):
- DTT; Human immunodeficiency virus 2 [Alvarez 2006]
- EDTA; Human immunodeficiency virus 2 [Alvarez 2006]

Inhibitors (-):
- HIV-2 exhibits intrinsic resistance to most FDA-approved HIV-1 protease inhibitors, retaining clinically useful susceptibility only to lopinavir, darunavir, and saquinavir. Structural rationale for intrinsic HIV-2 PI resistance. No inhibition by amprenavir, atazanavir, indinavir, nelfinavir, ritonavir, and tipranavir. Phenotypic protease inhibitor sensitivities of wild-type HIV-1, wild-type HIV-2, and mutant HIV-2 strains, overview; Human immunodeficiency virus 2 [Raugi 2016]
- HIV-2 protease (PR2) is naturally resistant to most FDA approved HIV-1 protease inhibitors (PIs), a major antiretroviral class. Comparison of the HIV-1 protease (PR1) and HIV-2 protease (PR2) binding pockets extracted from structures complexed with 12 ligands, overview. Structural comparison of PR1 and PR2 pockets highlight structural changes induced by their sequence variations. PR2 pockets are more hydrophobic with more oxygen atoms and fewer nitrogen atoms than PR1 pockets. Specifically, substitutions at residues 31, 46, and 82 induce structural changes in their main-chain atoms that can affect PI binding in PR2. Substitutions in the PR1 and PR2 pockets can modify PI binding and flap flexibility, which might underlie PR2 resistance against PIs; Human immunodeficiency virus 2 [Triki 2018b]
- analysis of the differences of binding patterns between the two type HIV proteases, HIV-1 protease and HIV-2 protease, and the two inhibitors darunavir and amprenavir using the interaction entropy (IE) method for the entropy change calculation combined with the polarized force field. The functional role of protonation states in the two HIV-2 complexes is investigated revealing that the protonated OD1 atom of Asp25' in B chain is the optimal choice. The bridging water W301 is unfavorable to the binding of HIV-2 complexes, in contrast to HIV-1 protease complexes. The volume of pocket, B-factor of Calpha atoms and the distance of flap tip in HIV-2 complexes are smaller than that of HIV-1 consistently. Predicated hot-spot residues (Ala28/Ala28', Ile50/Ile50', and Ile84/Ile84') are nearly same in the four systems. The contribution to the free energy of Asp30 residue is more favorable in HIV-1 system than in HIV-2 system. Molecular dynamics simulation and binding free energy calculations, and protonation states of the enzymes, overview; Human immunodeficiency virus 2 [Cong 2018]
- comparison of 19 ligand-bound enzyme structures to localize structural asymmetry specific to particular ligands and the one conserved across most PR2 structures, detailed overview. Localization of structural variability induced by PR2 intrinsic flexibility; Human immunodeficiency virus 2 [Triki 2018a]
- no inhibition with 1,10-phenanthroline and phenylmethylsulfonylfluoride or EDTA; Human immunodeficiency virus 2 [Wu 1990]
- the ligand binding site is located at the interface between the two monomers and includes the catalytic triplet, Asp-Thr-Gly, conserved in all aspartic proteases. Detection of structural local asymmetry in the PR2 dimer complexed with a diversified set of ligands, quantification of the structural asymmetry of the PR2 set, overview; Human immunodeficiency virus 2 [Triki 2018c]
- (2R,4S,5S)-6-cyclohexyl-5-(3,3-dimethylbutanamido)-4-hydroxy-2-isopropyl-N-((2S,3R)-3-methyl-1-oxo-1-(phenethylamino)pentan-2-yl)hexanamide (synthetic inhibitor 4); Human immunodeficiency virus 2 [Griffiths 1994]
- (hydroxyethyl)amide isostere; Human immunodeficiency virus 2 [Dunn 2004]
- 2,6-dimethylbenzyl (2S,3R)-4-((2S,4R)-2-(tert-butylcarbamoyl)-4-(4,6-dimethylpyrimidin-2-ylthio)piperidin-1-yl)-3-hydroxy-1-phenylbutan-2-ylcarbamate (hydroxyethylamine dipeptide isostere inhibitor 3); Human immunodeficiency virus 2 [Tong 1995]
- 2,6-dimethylbenzyl (2S,3R)-4-((2S,4R)-2-(tert-butylcarbamoyl)-4-(pyridin-3-ylmethoxy)piperidin-1-yl)-3-hydroxy-1-phenylbutan-2-ylcarbamate (hydroxyethylamine dipeptide isostere inhibitor 5); Human immunodeficiency virus 2 [Tong 1995]
- 2,6-dimethylbenzyl (2S,3R)-4-((2S,4R)-2-(tert-butylcarbamoyl)-4-(pyridin-3-ylthio)piperidin-1-yl)-3-hydroxy-1-phenylbutan-2-ylcarbamate (hydroxyethylamine dipeptide isostere inhibitor 2); Human immunodeficiency virus 2 [Tong 1995]
- 2,6-dimethylbenzyl (2S,3R)-4-((2S,4R)-2-(tert-butylcarbamoyl)-4-(pyridin-4-ylsulfonyl)piperidin-1-yl)-3-hydroxy-1-phenylbutan-2-ylcarbamate (hydroxyethylamine dipeptide isostere inhibitor 4); Human immunodeficiency virus 2 [Tong 1995]
- 2,6-dimethylbenzyl (2S,3R)-4-((2S,4R)-2-(tert-butylcarbamoyl)-4-(pyridin-4-ylthio)piperidin-1-yl)-3-hydroxy-1-phenylbutan-2-ylcarbamate (hydroxyethylamine dipeptide isostere inhibitor 1); Human immunodeficiency virus 2 [Tong 1995]
- acetyl-pepstatin; Human immunodeficiency virus 2 [Dunn 2004]
- acetyl-pepstatin (common inhibitor of aspartic proteases); Human immunodeficiency virus 2 [Gustchina 1991]
- amprenavir; Human immunodeficiency virus 2 [Brower 2008, Tie 2012, Cong 2018]
- amprenavir (inhibitor binds less strongly to HIV-2 protease than to HIV-2 protease due to a reduction of the van der Waals interactions. Inhibitor binding tends to make the flaps of PR2 close and the one of PR1 open); HIV-2 subtype A [Chen 2014]
- atazanavir; Human immunodeficiency virus 2 [Masse 2007, Brower 2008]
- benzyl (S)-1-((2S,3R)-4-((R)-4-(tert-butylcarbamoyl)thiazolidin-3-yl)-3-hydroxy-1-phenylbutan-2-ylamino)-4-amino-1,4-dioxobutan-2-ylcarbamate (synthetic inhibitor 1); Human immunodeficiency virus 2 [Griffiths 1994]
- benzyl (S)-1-((2S,3R)-4-((S) -2-(tert-butylcarbamoyl)indolin-1-yl)-3-hydroxy-1-phenylbutan-2-ylamino)-4-amino-1,4-dioxobutan-2-ylcarbamate (synthetic inhibitor 2); Human immunodeficiency virus 2 [Griffiths 1994]
- CTLNF-PSI[CH2-NH]-PISP (competitive inhibition); Human immunodeficiency virus 2 [Toezser 1991]
- darunavir; Human immunodeficiency virus 2 [Brower 2008, Louis 2009, Tie 2012, Cong 2018, Raugi 2016]
- darunavir (inhibitor binds less strongly to HIV-2 protease than to HIV-2 protease due to a reduction of the van der Waals interactions. Inhibitor binding tends to make the flaps of PR2 close and the one of PR1 open); HIV-2 subtype A [Chen 2014]
- H-261 (renin inhibitor); Human immunodeficiency virus 2 [Gustchina 1991]
- H2O2 (inactivated after oxidation at the dimer interface, activity can be partly restored with methionine sulphoxide reductase); Human immunodeficiency virus 2 [Davis 2000, Davis 2002]
- indinavir; Human immunodeficiency virus 2 [Brower 2008]
- indinavir (n(2(R)hydroxy-1(S)indanyl)-5-((2(S)tertiarybutylaminocarbonyl)4(3pyridylmethyl)piperazino)-4(S)-hydroxy-2(R)-phenylmethylpentanamide, piperazino, L-735,524, potent orally bioavailable inhibitor, currently in a phase II clinical trial); Human immunodeficiency virus 2 [Chen 1994]
- KNI-764; Human immunodeficiency virus 2 [Brower 2008]
- lopinavir; Human immunodeficiency virus 2 [Brower 2008, Raugi 2016]
- lopinavir (activity of lopinavir against three strains of HIV-2 is assessed and compared to activity against a reference HIV-1 strain. Lopinavir demonstrates activity similar to that observed against HIV-1 in two HIV-2 strains (HIV-2MS and HIV-2CBL-23) tested. 10fold reduced susceptibility is observed using strain HIV-2CDC310319); Human immunodeficiency virus 2 [Masse 2007]
- monoclonal antibody 1696; Human immunodeficiency virus 2 [Lescar 1999]
- N-((S)-1-((2S,3R)-4-((2S,4R)-2-(tert-butylcarbamoyl)-4-(pyridin-3-ylmethoxy)piperidin-1-yl)-3-hydroxy-1-phenylbutan-2-ylamino)-3-methyl-1-oxobutan-2-yl)quinoline-2-carboxamide (hydroxyethylamine dipeptide isostere inhibitor 8); Human immunodeficiency virus 2 [Tong 1995]
- N-((S)-1-((2S,3R)-4-((2S,4R)-2-(tert-butylcarbamoyl)-4-(pyridin-3-ylmethylthio)piperidin-1-yl)-3-hydroxy-1-phenylbutan-2-ylamino)-3-methyl-1-oxobutan-2-yl)quinoline-2-carboxamide (hydroxyethylamine dipeptide isostere inhibitor 6); Human immunodeficiency virus 2 [Tong 1995]
- N-((S)-1-((2S,3R)-4-((2S,4R)-2-(tert-butylcarbamoyl)-4-(pyridin-3-ylthio)piperidin-1-yl)-3-hydroxy-1-phenylbutan-2-ylamino)-3-methyl-1-oxobutan-2-yl)quinoline-2-carboxamide (hydroxyethylamine dipeptide isostere inhibitor 7); Human immunodeficiency virus 2 [Tong 1995]
- N-((S)-1-((2S,3R)-4-((3S,4aS,8aS)-3-(tert-butylcarbamoyl)-octahydroisoquinolin-2(1H)-yl)-3-hydroxy-1-phenylbutan-2-ylamino)-4-amino-1,4-dioxobutan-2-yl)quinoline-3-carboxamide (synthetic inhibitor 3); Human immunodeficiency virus 2 [Griffiths 1994]
- nelfinavir; Human immunodeficiency virus 2 [Brower 2008]
- pepstatin A; Human immunodeficiency virus 2 [Wu 1990, Dunn 2004]
- Phe-Val-Phe-psi-[CH2NH]-Leu-Glu-Ile-amide; Human immunodeficiency virus 2 [Tong 1993]
- ritonavir; Human immunodeficiency virus 2 [Brower 2008]
- Ro31-8959; Human immunodeficiency virus 2 [Griffiths 1994]
- saquinavir; Human immunodeficiency virus 2 [Brower 2008, Tie 2012, Raugi 2016]
- squinavir; Human immunodeficiency virus 2 [Masse 2007]
- tert-butyl (2S,3S)-5-(((2S,3R)-3-methyl-1-oxo-1-(phenethylamino)pentan-2-yl)carbamoyl)-1-cyclohexyl-3-hydroxy-6-methylheptan-2-ylcarbamate (synthetic inhibitor 6); Human immunodeficiency virus 2 [Griffiths 1994]
- tert-butyl (2S,3S,5R)-5-(((2S,3R)-3-methyl-1-oxo-1-(phenethylamino)pentan-2-yl)carbamoyl)-1-cyclohexyl-3-hydroxy-6-methylheptan-2-ylcarbamate (synthetic inhibitor 5); Human immunodeficiency virus 2 [Griffiths 1994]
- tipranavir; Human immunodeficiency virus 2 [Brower 2008]
- TMC-126; Human immunodeficiency virus 2 [Brower 2008]
- VSFNF-PSI[CH2-NH]-PQITL (competitive inhibition); Human immunodeficiency virus 2 [Toezser 1991]

Ki:
- 0.00000016 mM for TMC-126; Human immunodeficiency virus 2 [Brower 2008]
- 0.00000017 mM for darunavir; Human immunodeficiency virus 2 [Brower 2008]
- 0.00000045 mM for tipranavir; Human immunodeficiency virus 2 [Brower 2008]
- 0.0000006 mM for saquinavir; Human immunodeficiency virus 2 [Brower 2008]
- 0.0000007 mM for lopinavir; Human immunodeficiency virus 2 [Brower 2008]
- 0.0000008 mM for ritonavir; Human immunodeficiency virus 2 [Brower 2008]
- 0.0000012 mM for (hydroxyethyl)amide isostere; Human immunodeficiency virus 2 [Dunn 2004]
- 0.0000013 mM for indinavir; Human immunodeficiency virus 2 [Brower 2008]
- 0.0000014 mM for KNI-764; Human immunodeficiency virus 2 [Brower 2008]
- 0.0000024 mM for atazanavir; Human immunodeficiency virus 2 [Brower 2008]
- 0.0000027 mM for nelfinavir; Human immunodeficiency virus 2 [Brower 2008]
- 0.0000044 mM for amprenavir; Human immunodeficiency virus 2 [Brower 2008]
- 0.000005 mM for acetyl-pepstatin (pH 4.7, competitive versus YVSQNFPIVQNR); Human immunodeficiency virus 2 [Dunn 2004]
- 0.000015 mM for pepstatin A (pH 4.7); Human immunodeficiency virus 2 [Dunn 2004]
- 0.000025 mM for VSFNF-PSI[CH2-NH]-PQITL (pH 5.6, 37°C); Human immunodeficiency virus 2 [Toezser 1991]
- 0.0002 mM for benzyl (S)-1-((2S,3R)-4-((R)-4-(tert-butylcarbamoyl)thiazolidin-3-yl)-3-hydroxy-1-phenylbutan-2-ylamino)-4-amino-1,4-dioxobutan-2-ylcarbamate (pH 4.7, 37°C, synthetic inhibitor 1); Human immunodeficiency virus 2 [Griffiths 1994]
- 0.0002 mM for N-((S)-1-((2S,3R)-4-((3S,4aS,8aS)-3-(tert-butylcarbamoyl)-octahydroisoquinolin-2(1H)-yl)-3-hydroxy-1-phenylbutan-2-ylamino)-4-amino-1,4-dioxobutan-2-yl)quinoline-3-carboxamide (pH 4.7, 37°C, synthetic inhibitor 3); Human immunodeficiency virus 2 [Griffiths 1994]
- 0.0004 mM for tert-butyl (2S,3S,5R)-5-(((2S,3R)-3-methyl-1-oxo-1-(phenethylamino)pentan-2-yl)carbamoyl)-1-cyclohexyl-3-hydroxy-6-methylheptan-2-ylcarbamate (pH 4.7, 37°C, synthetic inhibitor 5); Human immunodeficiency virus 2 [Griffiths 1994]
- 0.0006 mM for CTLNF-PSI[CH2-NH]-PISP (pH 5.6, 37°C); Human immunodeficiency virus 2 [Toezser 1991]
- 0.0007 mM for (2R,4S,5S)-6-cyclohexyl-5-(3,3-dimethylbutanamido)-4-hydroxy-2-isopropyl-N-((2S,3R)-3-methyl-1-oxo-1-(phenethylamino)pentan-2-yl)hexanamide (pH 4.7, 37°C, synthetic inhibitor 4); Human immunodeficiency virus 2 [Griffiths 1994]
- 0.04 mM for darunavir (pH 5.6, 37°C); Human immunodeficiency virus 2 [Tie 2012]
- 0.11 mM for saquinavir (pH 5.6, 37°C); Human immunodeficiency virus 2 [Tie 2012]
- 0.17 mM for amprenavir (pH 5.6, 37°C); Human immunodeficiency virus 2 [Tie 2012]

KM:
- 0.005 mM for IRKILFLDG (pH 5.6, 37°C); Human immunodeficiency virus 2 [Toezser 1991]
- 0.02 mM for MSLNLPVAKV (pH 5.6, 37°C); Human immunodeficiency virus 2 [Toezser 1991]
- 0.025 mM for Lys-Ala-Arg-Ile-Nle-Nph-Glu-Ala-Nle-NH2 (pH 4.7, 37°C); Human immunodeficiency virus 2 [Griffiths 1994]
- 0.03 mM for KARVL-AEAMS (pH 5.6, 37°C); Human immunodeficiency virus 2 [Toezser 1991]
- 0.05 mM for Lys-Ala-Arg-Val-Nle-p-nitrophenylalanine-Glu-Ala-Nle-NH2; Human immunodeficiency virus 2 [Brower 2008]
- 0.06 mM for CTLNFPISP (pH 5.6, 37°C); Human immunodeficiency virus 2 [Toezser 1991]
- 0.07 mM for IPFAA-AQQRK (pH 5.6, 37°C); Human immunodeficiency virus 2 [Toezser 1991]
- 0.07 mM for RGLAAPQFSL (pH 5.6, 37°C); Human immunodeficiency virus 2 [Toezser 1991]
- 0.071 mM for Lys-Ala-Arg-Val-Nle-(4-nitrophenylalanine)-Glu-Ala-Nle (mutant E37K2, pH 5.0, 28°C); Human immunodeficiency virus 2 [Louis 2009]
- 0.072 mM for Lys-Ala-Arg-Val-Nle-(4-nitrophenylalanine)-Glu-Ala-Nle (wild-type PR2, pH 5.0, 28°C); Human immunodeficiency virus 2 [Louis 2009]
- 0.08 mM for KARLM AEALK (pH 5.6, 37°C); Human immunodeficiency virus 2 [Toezser 1991]
- 0.08 mM for L-threonyl-L-alanyl-L-threonyl-L-isoleucyl-L-methionyl-L-methionyl-L-glutaminyl-L-arginylglycyl-L-asparagine (pH 5.6, 37°C); Human immunodeficiency virus 2 [Toezser 1991]
- 0.099 mM for VLQNYPIVQ (pH 5.6, 37°C); Human immunodeficiency virus 2 [Bagossi 1998]
- 0.12 mM for VSQLYPIVQ (pH 5.6, 37°C); Human immunodeficiency virus 2 [Tie 2012]
- 0.13 mM for KARLMAEALK (pH 5.6, 37°C); Human immunodeficiency virus 2 [Tie 2012]
- 0.16 mM for YVSQNFPIVQNR (pH 4.7); Human immunodeficiency virus 2 [Dunn 2004]
- 0.172 mM for VSQNYPIVQ (pH 5.6, 37°C); Human immunodeficiency virus 2 [Bagossi 1998]
- 0.18 mM for VSQNYPIVQ (pH 5.6, 37°C); Human immunodeficiency virus 2 [Toezser 1991]
- 0.19 mM for VVQNYPIVQ (pH 5.6, 37°C); Human immunodeficiency virus 2 [Tie 2012]
- 0.203 mM for VSQLYPIVQ (pH 5.6, 37°C); Human immunodeficiency virus 2 [Bagossi 1998]
- 0.223 mM for VSQNYPLVQ (pH 5.6, 37°C); Human immunodeficiency virus 2 [Bagossi 1998]
- 0.24 mM for VSQVYPIVQ (pH 5.6, 37°C); Human immunodeficiency virus 2 [Tie 2012]
- 0.28 mM for IPFAAAQQRK (pH 5.6, 37°C); Human immunodeficiency virus 2 [Tie 2012]
- 0.3 mM for RPQNFLQSRP (pH 5.6, 37°C); Human immunodeficiency virus 2 [Toezser 1991]
- 0.36 mM for Ac-Tyr-Arg-Ala-Arg-Val-Phe Nph-Val-Arg-Ala-Ala-Lys (pH 4.7, 37°C); Human immunodeficiency virus 2 [Griffiths 1994]
- 0.4 mM for VLQNYPIVQ (pH 5.6, 37°C); Human immunodeficiency virus 2 [Tie 2012]
- 0.42 mM for DKELYPLTSL (pH 5.6, 37°C); Human immunodeficiency virus 2 [Toezser 1991]
- 0.74 mM for NH2-ATLNFPSPW-COOH (pH 5.5, 37°C); Human immunodeficiency virus 2 [Rose 1993]
- 0.95 mM for NH2-ATLNFPSPW-COOH (pH 5.5, 37°C, mutant K7Q); Human immunodeficiency virus 2 [Rose 1993]

Enzyme: EC 3.4.23.47: HIV-2 retropepsin.
Protein:
- Human immunodeficiency virus 2 [Alvarez 2006, Masse 2007, Brower 2008, Louis 2009, Tie 2012]
- human immunodeficiency virus type 2; Human immunodeficiency virus 2 [Wu 1990, Gustchina 1991, Toezser 1991, Tong 1993, Chen 1994, Griffiths 1994, Fan 1995, Tong 1995, Bagossi 1998, Lescar 1999, Davis 2000, Davis 2002]
- i.e. HIV-2; Human immunodeficiency virus 2 [Dunn 2004]
- isolate EHO subtype B; Human immunodeficiency virus 2 [Ruelle 2008]
- mutant K7Q; human immunodeficiency virus type 2; Human immunodeficiency virus 2 [Rose 1993]
- gag-pol (P04584); HIV-2 subtype A [Chen 2014]
- gag-pol (P04584) (Gag-Pol polyprotein; HIV-2); Human immunodeficiency virus 2 [Cong 2018, Triki 2018a, Raugi 2016, Triki 2018b, Triki 2018c]
- gag-pol (P04584) (i.e. HIV-2); Human immunodeficiency virus 2 [Bagossi 2005]

References:
[Wu 1990] Wu, J.C.; Carr, S.F.; Jarnagin, K.; Kirsher, S.; Barnett, J.; Chow, J.; Chan, H.W.; Chen, M.S.; Medzihradszky, D.; Yamashiro, D.; et al. Synthetic HIV-2 protease cleaves the GAG precursor of HIV-1 with the same specificity as HIV-1 protease (1990), Arch. Biochem. Biophys., 277, 306-311.
[Gustchina 1991] Gustchina, A.; Weber, I.T.; Wlodawer, A. Molecular modeling of the HIV-2 protease (1991), Adv. Exp. Med. Biol., 306, 549-553.
[Toezser 1991] Toezser, J.; Blaha, I.; Copeland, T.D.; Wondrak, E.M.; Oroszlan, S. Comparison of the HIV-1 and HIV-2 proteinases using oligopeptide substrates representing cleavage sites in Gag and Gag-Pol polyproteins (1991), FEBS Lett., 281, 77-80.
[Rose 1993] Rose, J.R.; Salto, R.; Craik, C.S. Regulation of autoproteolysis of the HIV-1 and HIV-2 proteases with engineered amino acid substitutions (1993), J. Biol. Chem., 268, 11939-11945.
[Tong 1993] Tong, L.; Pav, S.; Pargellis, C.; Do, F.; Lamarre, D.; Anderson, P.C. Crystal structure of human immunodeficiency virus (HIV) type 2 protease in complex with a reduced amide inhibitor and comparison with HIV-1 protease structures (1993), Proc. Natl. Acad. Sci. USA, 90, 8387-8391.
[Chen 1994] Chen, Z.; Li, Y.; Chen, E.; Hall, D.L.; Darke, P.L.; Culberson, C.; Shafer, J.A.; Kuo, L.C. Crystal structure at 1.9-A resolution of human immunodeficiency virus (HIV) II protease complexed with L-735,524, an orally bioavailable inhibitor of the HIV proteases (1994), J. Biol. Chem., 269, 26344-26348.
[Griffiths 1994] Griffiths, J.T.; Tomchak, L.A.; Mills, J.S.; Graves, M.C.; Cook, N.D.; Dunn, B.M.; Kay, J. Interactions of substrates and inhibitors with a family of tethered HIV-1 and HIV-2 homo- and heterodimeric proteinases (1994), J. Biol. Chem., 269, 4787-4793.
[Fan 1995] Fan, N.; Rank, K.B.; Leone, J.W.; Heinrikson, R.L.; Bannow, C.A.; Smith, C.W.; Evans, D.B.; Poppe, S.M.; Tarpley, W.G. The differential processing of homodimers of reverse transcriptases from human immunodeficiency viruses type 1 and 2 is a consequence of the distinct specificities of the viral proteases (1995), J. Biol. Chem., 270, 13573-13579.
[Tong 1995] Tong, L.; Pav, S.; Mui, S.; Lamarre, D.; Yoakim, C.; Beaulieu, P.; Anderson, P.C. Crystal structures of HIV-2 protease in complex with inhibitors containing the hydroxyethylamine dipeptide isostere (1995), Structure, 3, 33-40.
[Bagossi 1998] Bagossi, P.; Cheng, Y.S.E.; Oroszlan, S.; Toezser, J. Comparison of the specificity of homo- and heterodimeric linked HIV-1 and HIV-2 proteinase dimers (1998), Protein Eng., 11, 439-445.
[Lescar 1999] Lescar, J.; Brynda, J.; Rezacova, P.; Stouracova, R.; Riottot, M.M.; Chitarra, V.; Fabry, M.; Horejsi, M.; Sedlacek, J.; Bentley, G.A. Inhibition of the HIV-1 and HIV-2 proteases by a monoclonal antibody (1999), Protein Sci., 8, 2686-2696.
[Davis 2000] Davis, D.A.; Newcomb, F.M.; Moskovitz, J.; Wingfield, P.T.; Stahl, S.J.; Kaufman, J.; Fales, H.M.; Levine, R.L.; Yarchoan, R. HIV-2 protease is inactivated after oxidation at the dimer interface and activity can be partly restored with methionine sulphoxide reductase (2000), Biochem. J., 346, 305-311.
[Davis 2002] Davis, D.A.; Newcomb, F.M.; Moskovitz, J.; Fales, H.M.; Levine, R.L.; Yarchoan, R. Reversible oxidation of HIV-2 protease (2002), Methods Enzymol., 348, 249-259.
[Dunn 2004] Dunn, B.M. Human immunodeficiency virus 2 retropepsin (2004), Handbook of Proteolytic Enzymes (Barrett, A. J. ; Rowlings, N. D. ; Woessner, J. F. , eds. ), 1, 154-157.
[Bagossi 2005] Bagossi, P.; Sperka, T.; Feher, A.; Kadas, J.; Zahuczky, G.; Miklossy, G.; Boross, P.; Toezser, J. Amino acid preferences for a critical substrate binding subsite of retroviral proteases in type 1 cleavage sites (2005), J. Virol., 79, 4213-4218.
[Alvarez 2006] Alvarez, E.; Castello, A.; Menendez-Arias, L.; Carrasco, L. HIV protease cleaves poly(A)-binding protein (2006), Biochem. J., 396, 219-226.
[Masse 2007] Masse, S.; Lu, X.; Dekhtyar, T.; Lu, L.; Koev, G.; Gao, F.; Mo, H.; Kempf, D.; Bernstein, B.; Hanna, G.J.; Molla, A. In vitro selection and characterization of human immunodeficiency virus type 2 with decreased susceptibility to lopinavir (2007), Antimicrob. Agents Chemother., 51, 3075-3080.
[Ruelle 2008] Ruelle, J.; Roman, F.; Vandenbroucke, A.T.; Lambert, C.; Fransen, K.; Echahidi, F.; Pierard, D.; Verhofstede, C.; Van Laethem, K.; Delforge, M.L.; Vaira, D.; Schmit, J.C.; Goubau, P. Transmitted drug resistance, selection of resistance mutations and moderate antiretroviral efficacy in HIV-2: analysis of the HIV-2 Belgium and Luxembourg database (2008), BMC Infect. Dis., 8, 21.
[Brower 2008] Brower, E.T.; Bacha, U.M.; Kawasaki, Y.; Freire, E. Inhibition of HIV-2 protease by HIV-1 protease inhibitors in clinical use (2008), Chem. Biol. Drug Des., 71, 298-305.
[Louis 2009] Louis, J.M.; Ishima, R.; Aniana, A.; Sayer, J.M. Revealing the dimer dissociation and existence of a folded monomer of the mature HIV-2 protease (2009), Protein Sci., 18, 2442-2453.
[Tie 2012] Tie, Y.; Wang, Y.F.; Boross, P.I.; Chiu, T.Y.; Ghosh, A.K.; Tozser, J.; Louis, J.M.; Harrison, R.W.; Weber, I.T. Critical differences in HIV-1 and HIV-2 protease specificity for clinical inhibitors (2012), Protein Sci., 21, 339-350.
[Chen 2014] Chen, J.; Liang, Z.; Wang, W.; Yi, C.; Zhang, S.; Zhang, Q. Revealing origin of decrease in potency of darunavir and amprenavir against HIV-2 relative to HIV-1 protease by molecular dynamics simulations (2014), Sci. Rep., 4, 6872.
[Cong 2018] Cong, Y.; Li, Y.; Jin, K.; Zhong, S.; Zhang, J.Z.H.; Li, H.; Duan, L. Exploring the reasons for decrease in binding affinity of HIV-2 against HIV-1 protease complex using interaction entropy under polarized force field (2018), Front. Chem., 6, 380 .
[Triki 2018a] Triki, D.; Fartek, S.; Visseaux, B.; Descamps, D.; Camproux, A.C.; Regad, L. Characterizing the structural variability of HIV-2 protease upon the binding of diverse ligands using a structural alphabet approach (2018), J. Biomol. Struct. Dyn., 37, 4658-4670 .
[Raugi 2016] Raugi, D.N.; Smith, R.A.; Gottlieb, G.S.; Gottlieb, G.S. Four amino acid changes in HIV-2 protease confer class-wide sensitivity to protease inhibitors (2016), J. Virol., 90, 1062-1069 .
[Triki 2018b] Triki, D.; Billot, T.; Visseaux, B.; Descamps, D.; Flatters, D.; Camproux, A.C.; Regad, L. Exploration of the effect of sequence variations located inside the binding pocket of HIV-1 and HIV-2 proteases (2018), Sci. Rep., 8, 5789 .
[Triki 2018c] Triki, D.; Cano Contreras, M.E.; Flatters, D.; Visseaux, B.; Descamps, D.; Camproux, A.C.; Regad, L. Analysis of the HIV-2 proteases adaptation to various ligands characterization of backbone asymmetry using a structural alphabet (2018), Sci. Rep., 8, 710 .